Organism: Homo sapiens
Source: HGNC, functional category of intercellular communication
Parent category: receptor

Members (2):
- MCHR1, MCHR2

Category: melanin concentrating hormone